# PCDHGC3
Organism: Homo sapiens
Protein name: Protocadherin gamma-C3

Ligands in cell-cell communication lists:
- PCDHGC3 (Protocadherin gamma-C3): listed by CellChatDB v2, ConnectomeDB2025; PCDH signalling; cell-cell contact; inferred from the human pair; PMID 35253643, 32694982, 20679223, 25171406
- PCDHA10 (Protocadherin alpha-10): listed by NicheNet v2
- PCDHA2 (Protocadherin alpha-2): listed by NicheNet v2